Published model mus_musculus: Nicotinate and nicotinamide metabolism
Organism: an organism that the file does not name
22 reactions.
The model file names no subsystems; reactions are grouped by the subsystem or pathway that their identifiers have in BiGG, VMH, KEGG or MetaCyc, so a group may be only a fragment of its pathway.

1. NAD+ glycohydrolase (R00102)
   H2O -> Nicotinamide + ADP-ribose  (cytosol)

2. Nicotinamide amidohydrolase (R01268)
   H2O + Nicotinamide -> NH3 + Nicotinate  (cytosol)

3. Nicotinate D-ribonucleotide:pyrophosphate phosphoribosyltransferase (R01724)
   5-Phospho-alpha-D-ribose 1-diphosphate + Nicotinate -> Pyrophosphate + Nicotinate D-ribonucleotide  (cytosol)

4. ATP:nicotinamide-nucleotide adenylyltransferase (R03005)
   ATP + Nicotinate D-ribonucleotide <-> Pyrophosphate + Deamino-NAD+  (cytosol)

5. Deamido-NAD+:L-glutamine amido-ligase (AMP-forming) (R00257)
   H2O + ATP + L-Glutamine + Deamino-NAD+ -> Pyrophosphate + AMP + L-Glutamate  (cytosol)

6. Deamino-NAD+ nucleotidohydrolase (R03004)
   H2O + Deamino-NAD+ -> AMP + Nicotinate D-ribonucleotide  (cytosol)

7. Nicotinate D-ribonucleotide phosphohydrolase (R03346)
   H2O + Nicotinate D-ribonucleotide -> Nicotinate D-ribonucleoside  (cytosol)

8. Nicotinate D-ribonucleoside:orthophosphate ribosyltransferase (R02295)
   Nicotinate D-ribonucleoside <-> Nicotinate + alpha-D-Ribose 1-phosphate  (cytosol)

9. N-Ribosylnicotinamide:orthophosphate ribosyltransferase (R02294)
   N-Ribosylnicotinamide <-> Nicotinamide + alpha-D-Ribose 1-phosphate  (cytosol)

10. S-Adenosyl-L-methionine:nicotinamide N-methyltransferase (R01269)
   S-Adenosyl-L-methionine + Nicotinamide -> S-Adenosyl-L-homocysteine + 1-Methylnicotinamide  (cytosol)

11. Aldehyde:oxygen oxidoreductase (R04085)
   2 H2O + 2 Oxygen + 1-Methylnicotinamide -> 2 H2O2 + N1-Methyl-2-pyridone-5-carboxamide + N1-Methyl-4-pyridone-5-carboxamide  (cytosol)

12. Nicotinamide-nucleotide:pyrophosphate (R01271)
   Pyrophosphate + Nicotinamide D-ribonucleotide <-> 5-Phospho-alpha-D-ribose 1-diphosphate + Nicotinamide  (cytosol)

13. Nicotinate-nucleotide:pyrophosphate phosphoribosyltransferase (R03348)
   5-Phospho-alpha-D-ribose 1-diphosphate + Pyridine-2,3-dicarboxylate -> CO2 + Pyrophosphate + Nicotinate D-ribonucleotide  (cytosol)

14. rxn02401 (R03347)
   ATP + Nicotinate D-ribonucleoside -> ADP + Nicotinate D-ribonucleotide  (cytosol)

15. NAD+ phosphohydrolase (R00103)
   H2O -> AMP + Nicotinamide D-ribonucleotide  (cytosol)

16. ATP:nicotinamide-nucleotide adenylyltransferase (R00137)
   ATP + Nicotinamide D-ribonucleotide <-> Pyrophosphate  (cytosol)

17. Nicotinamide ribonucleotide phosphohydrolase (R02323)
   H2O + Nicotinamide D-ribonucleotide -> N-Ribosylnicotinamide  (cytosol)

18. ATP:NAD+ 2'-phosphotransferase (R00104)
   ATP -> ADP  (cytosol)

19. NADPH:NAD+ oxidoreductase (B-specific) (R00112_mt)
   NAD+_mt [mitochondria] + NADPH_mt [mitochondria] <-> NADH_mt [cytosol] + NADP+_mt [mitochondria]

20. NADPH:NAD+ oxidoreductase (B-specific) (R00112)
   NADPH <-> NADH  (cytosol)

21. NADP+ glycohydrolase (R00119)
   H2O -> Nicotinamide + ADPribose 2'-phosphate  (cytosol)

22. Pyrazinamidase (R03540)
   H2O + Maleamate -> NH3 + Maleic acid  (cytosol)